Organism: Mus musculus

Ligands in cell-cell communication lists:
Itga4+Itgb1: listed by Baccin 2020, CellChatDB v2; VCAM signalling; cell-cell contact; KEGG: mmu04514; membrane ligand; curators' verdict: correct; PMID 16988024
Itga4+Itgb7: listed by Baccin 2020, CellChatDB v2; VCAM signalling; cell-cell contact; KEGG: mmu04514; membrane ligand; curators' verdict: correct; PMID 16988024
Itga9+Itgb1: listed by Baccin 2020, CellChatDB v2; VCAM signalling; cell-cell contact; KEGG: mmu04514; membrane ligand; curators' verdict: correct; PMID 16988024
Anxa1 (Annexin A1): listed by NicheNet v1; predicted
Apoe (Apolipoprotein E): listed by NicheNet v1; predicted
Arf1 (ADP-ribosylation factor 1): listed by NicheNet v1; predicted
Ccl17 (C-C motif chemokine 17): listed by NicheNet v1; predicted
Ccl22 (C-C motif chemokine 22): listed by NicheNet v1; predicted
Copa (Coatomer subunit alpha): listed by NicheNet v1; predicted
Ctsg (Cathepsin G): listed by NicheNet v1; predicted
Gstp2 (Glutathione S-transferase P 2): listed by NicheNet v1; predicted
Il13 (Interleukin-13): listed by NicheNet v1; predicted
Itga4 (Integrin alpha-4): listed by NicheNet v1; most lists have ligand and receptor the other way round
Itga9 (Integrin alpha-9): listed by NicheNet v1; most lists have ligand and receptor the other way round
ItgaD+Itgb2: listed by Baccin 2020; membrane ligand; curators' verdict: correct; PMID 16988024
Itgb1 (Integrin beta-1): listed by NicheNet v1; most lists have ligand and receptor the other way round
Rps19 (Small ribosomal subunit protein eS19): listed by NicheNet v1; predicted
Sparc (SPARC): listed by ConnectomeDB2025; inferred from the human pair; PMID 17178915
Yars: listed by NicheNet v1; predicted

Receptor: Vcam1
Protein name: Vascular cell adhesion protein 1